MNXR153830: 17-methyl-3-hydroxy-hexa-decanoyl-ACP hydro-lyase

Reaction: 17-methyl-3-hydroxy-hexa-decanoyl-ACP (MNXM1091637) = 17-methyl-trans-hexa-dec-2-enoyl-ACP (MNXM1091640) + H2O (WATER)
Not balanced or not checked.
Compounds:
- 17-methyl-3-hydroxy-hexa-decanoyl-ACP (MNXM1091637; biggM:17m3hdACP)
- 17-methyl-trans-hexa-dec-2-enoyl-ACP (MNXM1091640; biggM:17mthdeACP)
- H2O (WATER; mnx:WATER), H2O, charge 0, SMILES [H]O[H]

The same reaction in each source database:
- BiGG 17M3HDEC (17-methyl-3-hydroxy-hexa-decanoyl-ACP hydro-lyase): H2O H2O + 17-methyl-trans-hexa-dec-2-enoyl-ACP = 17-methyl-3-hydroxy-hexa-decanoyl-ACP
